MNXR201021: reaction in the MetaNetX namespace

Reaction: H(+) (MNXM1) + presqualene phosphate (MNXM680775) + phosphate (MNXM9) = presqualene diphosphate (MNXM738581) + H2O (WATER)
Mass and charge balanced.

The same reaction in each source database:
- Rhea 67968: presqualene diphosphate + H2O = presqualene phosphate + phosphate + H(+)
